Wnt Signal Transduction Pathways
Wnt Signaling in Vertebrate Neural Development and Function. Kimberly A. Mulligan, et al. J Neuroimmune Pharmacol. ;7(4):774-787. PMC3518582, F1

The Wnt Signal Transduction Pathways. a A brief summary of the canonical Wnt/β-catenin signaling pathway. When Wnt binds to a complex of the Fz and LRP co-receptors, that causes translocation of Axin and Dvl to the membrane to form a signalosome, along with concomitant dissociation of the β-catenin destruction complex that includes Axin, APC, GSK3β and other proteins not included in this diagram. The outcome is to decrease GSK3β-mediated phosphorylation of β-catenin, which otherwise targets β-catenin for proteasome-mediated degradation. In the absence of this degradation, β-catenin accumulates in the cytoplasm and translocates to the nucleus where it interacts with Lef/Tcf transcription factors to regulate target gene transcription. b The divergent canonical Wnt pathway. The same upstream events as the canonical Wnt/β-catenin signaling pathway that inhibit GSK3β-mediated phosphorylation of β-catenin also inhibit GSK3β-mediated phosphorylation of microtubule associated proteins such as MAP1B, allowing for their regulation of cytoskeletal rearrangements and stability. c The Wnt/PCP pathway. Wnt-Fz binding leads to changes in the interaction and subcellular localization of several transmembrane and cytoplasmic proteins. Through cellular and biochemical mechanisms that remain to be elucidated, this leads to activation of downstream mediators including JNK, RhoA, and Rac1, leading to dynamic alterations in actin and microtubule cytoskeletal components. This pathway is subject to down-regulation through Vangl-mediated recruitment of Prickle, a Dvl-binding protein that inhibits Fz-recruitment of Dvl. d The Wnt/Ca2+pathway. Wnt-Fz binding activates PLC in a Dvl-dependent manner leading to a transient increase in cytoplasmic calcium levels and activation of PKC and CaM-KII. PKC has multiple downstream intracellular effectors including transcriptional activators; CaMKII promotes nuclear import and activity of NFAT. e The FNI pathway. Wnt-Fz binding causes internalization, cleavage, and subsequent GRIP-dependent nuclear trafficking of Fz

Candidate Homo sapiens genes, from OCR of the figure and alias matching: CTNNB1, LRP6, LRP5, MAP1B, RHO, APC
